cyclo-Dopa 5-O-glucoside + Betalamic acid <=> Betanin + H2O
KEGG reaction R08820

Equation:
cyclo-Dopa 5-O-glucoside + Betalamic acid <=> Betanin + H2O

Compounds:
- H2O (C00001, H2O)
- Betalamic acid (C08538, C9H9NO5)
- Betanin (C08540, C24H26N2O13)
- cyclo-Dopa 5-O-glucoside (C17751, C15H19NO9)

Substrate-product pairs:
- Betanin / cyclo-Dopa 5-O-glucoside (RC02350)
- Betalamic acid / Betanin (RC02351)

Pathways:
- Betalain biosynthesis (map00965)
- Metabolic pathways (map01100)
- Biosynthesis of secondary metabolites (map01110)

Modules:
- Betacyanin biosynthesis, L-tyrosine => amaranthin (M00961)

Comment:
- spontaneous

References:
- Sasaki N et al. Amaranthin in feather cockscombs is synthesized via glucuronylation at the cyclo-DOPA glucoside step in the betacyanin biosynthetic pathway. J Plant Res 118:439-42 (2005) PMID:16247652
